ModelSEED biochemistry: reactions without an EC number (Primary Database) (part 5 of 108)

21104 reactions.

Strictosamide => Strictosidine
  R08487, rxn12131; KEGG R08487; not balanced as written (MI:C:-1/H:-5/O:-1|CI:-1)
Strictosamide => Pumiloside
  R08488, rxn12132; KEGG R08488; not balanced as written (MI:H:-2/O:1)
Deoxypumiloside => Pumiloside
  R08489, rxn12133; KEGG R08489; MetaCyc RXN-14031; not balanced as written (MI:O:-1)
Camptothecin => Deoxypumiloside
  R08490, rxn12134; KEGG R08490; not balanced as written (MI:C:-6/H:-12/O:-4)
Corynantheal <=> 3 H+ + Cinchoninone
  R08491, rxn12135; KEGG R08491; MetaCyc RXN-9218; not balanced as written (CI:2)
Strychnine => Strictosidine
  Strychnine synthesis, rxn12138; KEGG R08495; not balanced as written (MI:C:-6/H:-12/O:-7)
Corynantheal => Strictosidine
  R08496, rxn12139; KEGG R08496; MetaCyc RXN-22301; not balanced as written (MI:C:-8/H:-12/O:-8)
Corynantheal <=> Quinidinone
  R08497, rxn12140; KEGG R08497; MetaCyc RXN-9219; not balanced as written (MI:C:1/H:-1/O:1|CI:-1)
2 H+ + Corynantheal <=> Cinchonamine
  R08498, rxn12141; KEGG R08498; not balanced as written (CI:-2)
Gentiopicrin => Secologanin
  R08500, rxn12143; KEGG R08500; not balanced as written (MI:C:-1/H:-4/O:-1)
beta-Skytanthine => Geraniol
  R08501, rxn12144; KEGG R08501; not balanced as written (MI:C:1/H:4/N:1/O:-1|CI:1)
Actinidine => Geraniol
  R08502, rxn12145; KEGG R08502; not balanced as written (MI:H:-4/N:1/O:-1|CI:1)
26-Hydroxycholesterol <=> Solasodine
  R08506, rxn12149; KEGG R08506; not balanced as written (MI:H:-2/N:1|CI:1)
26-Hydroxycholesterol <=> Tomatidine
  R08507, rxn12150; KEGG R08507; not balanced as written (MI:N:1|CI:1)
Solanidine => 26-Hydroxycholesterol
  R08508, rxn12151; KEGG R08508; not balanced as written (MI:H:-2/N:1/O:-1|CI:1)
gamma-Coniceine => octanoate
  R08509, rxn12152; KEGG R08509; not balanced as written (MI:N:1/O:-2|CI:1)
Dopamine => Anhalonidine
  R08513, rxn12156; KEGG R08513; not balanced as written (MI:C:4/H:6/O:1)
L-Tyrosyl-tRNA(Tyr) <=> Thyroglobulin L-tyrosine
  R08519, rxn12162; KEGG R08519; not balanced as written (MI:C:-19/H:-27/N:-4/O:-15/P:-2|CI:1)
Thyroglobulin triiodothyronine <=> T3
  R08524, rxn12167; KEGG R08524; not balanced as written (MI:C:-1/H:1/N:-1/R:-2)
Thyroglobulin L-thyroxine <=> T4
  R08525, rxn12168; KEGG R08525; not balanced as written (MI:C:-1/H:1/N:-1/R:-2)
Supraene => Hopane-29-acetate
  R08535, rxn12176; KEGG R08535; not balanced as written (MI:C:2/H:4/O:2)
H2O + Pyruvate + Q <=> CO2 + Acetate + QH2
  pyruvate dehydrogenase (cytochrome), rxn12210; KEGG R03145
Formaldehyde + Tetrahydrofolate <=> H2O + 5-10-Methylenetetrahydrofolate
  R09093, rxn12217; dG'0 -6.0 +/- 0.3 kcal/mol (eQuilibrator); KEGG R09093; MetaCyc RXN-2881; Rhea 68264, 68265, 68266, 68267; also called formaldehyde thf binding
NAD + 3-Hydroxystearoyl-CoA <=> NADH + H+ + 3-Oxostearoyl-CoA
  hydroxyacyl-coa dehydrogenase (c18:0), rxn12277; dG'0 6.4 +/- 0.3 kcal/mol (eQuilibrator); Rhea 35275, 35276, 35277, 35278
ATP + CoA + Valerate <=> PPi + AMP + Pentanoyl-CoA
  acyl coa transferase (c5:0), rxn12287; dG'0 -3.2 +/- 1.6 kcal/mol (dGPredictor); MetaCyc RXN-19194; Rhea 46168, 46169, 46170, 46171
ATP + CoA + Hexanoate <=> PPi + AMP + Hexanoyl-CoA
  acyl coa transferase (c6:0), rxn12288; dG'0 -3.2 +/- 1.6 kcal/mol (dGPredictor); MetaCyc RXN-14172; Rhea 43740, 43741, 43742, 43743
NADPH + H+ + Palmitoyl-CoA <=> NADP + CoA + Hexadecanal
  fatty acyl-coa reductase (c16:0), rxn12352; dG'0 2.2 +/- 0.5 kcal/mol (eQuilibrator); MetaCyc RXN-14169; Rhea 27270, 27271, 27272, 27273
H2O + Caffeoyl-CoA <=> Acetyl-CoA + Protocatechualdehyde
  Enoyl-CoA hydratase/aldolase, rxn12674; dG'0 -1.5 +/- 0.5 kcal/mol (eQuilibrator); MetaCyc RXN-21005; Rhea 36307, 36308, 36309, 36310
H2O + 4-Coumaroyl-CoA <=> Acetyl-CoA + p-Hydroxybenzaldehyde
  Enoyl-CoA hydratase/aldolase, rxn12676; dG'0 -0.2 +/- 0.5 kcal/mol (eQuilibrator); MetaCyc RXN-21006; Rhea 62416, 62417, 62418, 62419
2-Oxoglutarate + D-Lysine <=> D-Glutamate + 2-Oxo-6-aminocaproate
  D-Lysine:2-oxoglutarate aminotransferase, rxn12743; Rhea 30875, 30876, 30877, 30878
NADPH + O2 + H+ + Episterol => 2 H2O + NADP + 5,7,24(28)-Ergostatrienol
  RXN3O-218.c, rxn12918; MetaCyc RXN3O-218; BiGG C5STDS, ERG3; also called C-5 sterol desaturase
NADPH + O2 + H+ + 5,7,24(28)-Ergostatrienol => 2 H2O + NADP + 5,7,22,24(28)-Ergostatetraenol
  RXN3O-227.c, rxn12919; MetaCyc RXN3O-227; BiGG C22STDS, ERG5; also called C-22 sterol desaturase (NADP); Cytochrome P450 61
H2O + 1-Phosphatidyl-1D-myo-inositol 3,5-bisphosphate <=> Phosphate + 1-Phosphatidyl-1D-myo-inositol 3-phosphate
  Polyphosphoinositide phosphatase, rxn12947; BiGG FIG4, INP52_3, INP53_3, SAC1_3; Rhea 32955, 32956, 32957, 32958
3-phosphoadenylylsulfate + thioredoxin-dithiol <=> Adenosine 3-5-bisphosphate + Sulfite + trdox
  Phosphoadenosine phosphosulfate reductase, rxn13027; BiGG MET16; Rhea 11724, 11725, 11726, 11727; not balanced as written (CPDFORMERROR)
GDP + thioredoxin-dithiol <=> H2O + dGDP + trdox
  Ribonucleoside-diphosphate reductase large chain 1, rxn13079; BiGG RNR1_2; Rhea 28030, 28031, 28032, 28033; not balanced as written (CPDFORMERROR)
CDP + thioredoxin-dithiol <=> H2O + dCDP + trdox
  Ribonucleoside-diphosphate reductase large chain 1, rxn13080; BiGG RNR1_3; Rhea 28038, 28039, 28040, 28041; not balanced as written (CPDFORMERROR)
UDP + thioredoxin-dithiol <=> H2O + dUDP + trdox
  Ribonucleoside-diphosphate reductase large chain 1, rxn13081; BiGG RNR1_4; Rhea 28026, 28027, 28028, 28029; not balanced as written (CPDFORMERROR)
NADPH + trdox <=> NADP + thioredoxin-dithiol
  Thioredoxin reductase 1, rxn13098; BiGG TRR1; Rhea 20345, 20346, 20347, 20348; not balanced as written (CPDFORMERROR)
2 Acetaldehyde <=> ACTN
  Acetaldehyde condensation, rxn13211; dG'0 -2.3 +/- 0.7 kcal/mol (eQuilibrator); MetaCyc RXN3O-470; BiGG ACALDCD; Rhea 54364, 54365, 54366, 54367
Acetyl-CoA + Isoamyl alcohol <=> CoA + Isoamyl acetate
  Alcohol Acetyltransferase (isoamyl alcohol), rxn13368; dG'0 0.1 +/- 0.6 kcal/mol (eQuilibrator); MetaCyc RXN-19384; BiGG OHACT2; Rhea 65236, 65237, 65238, 65239
Pyruvate + H+ + Acetaldehyde <=> CO2 + ACTN
  pyruvate decarboxylase (acetoin-forming), rxn13394; MetaCyc RXN0-2022; BiGG PYRDC2; Rhea 54368, 54369, 54370, 54371
NADH + 2 O2 => NAD + H+ + 2 O2-
  rxn13770, rxn13770; Rhea 63184, 63185, 63186, 63187
3 (2,3-Dihydroxybenzoyl)adenylate + 3 (L-Seryl)adenylate => 6 AMP + 9 H+ + Enterobactin
  enterochelin synthase, rxn13827; Rhea 28566, 28567, 28568, 28569
H+ + Malonyl-acyl-carrierprotein- + Palmitoyl-ACP <=> CO2 + ACP + 3-Oxostearoyl-[acp]
  Hexadecanoyl-[acyl-carrier-protein]:malonyl-[acyl-carrier-protein]  C-acyltransferase, rxn13851; MetaCyc RXN-9632, RXN3O-1803; also called 3-oxoacyl-[acyl-carrier-protein] synthase (n-C18:0); not balanced as written (CI:-1)
Farnesyldiphosphate <=> (2Z,6E)-Farnesyl diphosphate
  2-trans,6-trans-farnesyl-diphosphate 2-cis-trans-isomerase, rxn13956; dG'0 0.0 +/- 0.0 kcal/mol (eQuilibrator); KEGG R08746
2 H+ + Cobalt-factor III <=> Cobalt-precorrin 3
  cobalt-precorrin 3 dehydrogenase, rxn13973; KEGG R08716; not balanced as written (CI:-2)
H2O + 3 ATP + 2 L-Alanine + N-Adpt <=> 3 PPi + 3 AMP + 3 H+ + N-Acetyldemethylphosphinothricin tripeptide
  N-acetyldemethylphosphinothricin:L-alanine:L-alanine ligase (AMP-forming), rxn13979; KEGG R08872; also called N-acetyldemethylphosphinothricin:L-alanine:L-alanine ligase(AMP-forming)
Cinchonidinone <=> Cinchoninone
  Cinchoninone epimerase, rxn13997; dG'0 0.0 +/- 0.0 kcal/mol (eQuilibrator); KEGG R08560; MetaCyc RXN-9213
(nothing) <=> (nothing)
  ATP:ADP phosphatransferase, rxn14003; KEGG R02121, R03852, R04168, R04193, R06183; MetaCyc 3.4.22.64-RXN, DISULISOM-RXN, NUCLEOSIDE-DEOXYRIBOSYLTRANSFERASE-RXN, NUCLEOSIDE-RIBOSYLTRANSFERASE-RXN, RXN-12949, RXN-13572; Rhea 14625, 14626, 14627, 14628, 16021, 16022; not balanced as written (EMPTY); obsolete duplicate of rxn11291, rxn14046, rxn14111, rxn14154, rxn14266, rxn14312, rxn14325, rxn14393, rxn22163
NADPH + 2 H+ + Cinchonidinone <=> NADP + Cinchonidine
  Cinchonidinone:NADPH oxidoreductase, rxn14016; KEGG R08563
(nothing) <=> (nothing)
  Nucleoside:purine(pyrimidine) deoxy-D-ribosyltransferase, rxn14046; KEGG R02121, R03852, R04168, R04193, R06183; MetaCyc 3.4.22.64-RXN, DISULISOM-RXN, NUCLEOSIDE-DEOXYRIBOSYLTRANSFERASE-RXN, NUCLEOSIDE-RIBOSYLTRANSFERASE-RXN, RXN-12949, RXN-13572; Rhea 14625, 14626, 14627, 14628, 16021, 16022; not balanced as written (EMPTY); obsolete duplicate of rxn11291, rxn14003, rxn14111, rxn14154, rxn14266, rxn14312, rxn14325, rxn14393, rxn22163
S-Adenosyl-L-methionine + e- + Methylcobalamin + N-Adpt <=> L-Methionine + Vitamin B12r + 5'-Deoxyadenosine + N-Acetylphinothricin
  methylcobalamin:N-acetyldemethylphosphinothricin P-methyltransferase, rxn14047; KEGG R08873; not balanced as written (MI:R:-1|CI:-1)
NADPH + 2 H+ + Cinchoninone <=> NADP + Cinchonine
  Cinchoninone:NADPH oxidoreductase, rxn14101; KEGG R08492
2 H2O + 3-Aminopropiononitrile => NH3 + beta-Alanine
  beta-aminopropionitrile aminohydrolase, rxn14106; KEGG R00917
(nothing) <=> (nothing)
  ATP:ADP phosphatransferase, rxn14111; KEGG R02121, R03852, R04168, R04193, R06183; MetaCyc 3.4.22.64-RXN, DISULISOM-RXN, NUCLEOSIDE-DEOXYRIBOSYLTRANSFERASE-RXN, NUCLEOSIDE-RIBOSYLTRANSFERASE-RXN, RXN-12949, RXN-13572; Rhea 14625, 14626, 14627, 14628, 16021, 16022; not balanced as written (EMPTY); obsolete duplicate of rxn11291, rxn14003, rxn14046, rxn14154, rxn14266, rxn14312, rxn14325, rxn14393, rxn22163
Amino acid <=> Homoamino acid
  chain-elongation cycle, rxn14113; KEGG R08792; not balanced as written (MI:C:1/H:2)
H2O + UDPMurAc(oyl-L-Ala-D-gamma-Glu-L-Lys-D-Ala-D-Ala) <=> D-Alanine + UDP-N-acetylmuramoyl-L-alanyl-D-glutamyl-L-lysyl-D-alanine
  UDP-N-acetylmuramoyl-L-alanyl-gamma-D-glutamyl-L-lysyl-D-alanyl-D-alanine carboxypeptidase, rxn14121; dG'0 -2.1 +/- 0.7 kcal/mol (eQuilibrator); KEGG R04611
2 Ascorbate radical + A <=> 2 Dehydroascorbate + AH2
  monodehydroascorbate:acceptor oxidoreductase, rxn14128; KEGG R03185; not balanced as written (MI:H:2/N:-1/R:-1|CI:4)
NADP + L-Idonate <=> NADPH + H+ + L-Sorbosonate
  L-idonate:NADP+ 2-oxidoreductase, rxn14148; dG'0 3.4 +/- 0.7 kcal/mol (openTECR); KEGG R08880; MetaCyc RXN0-7021; Rhea 29839, 29840, 29841, 29842
(nothing) <=> (nothing)
  Arylsulfate:phenol sulfotransferase, rxn14154; KEGG R02121, R03852, R04168, R04193, R06183; MetaCyc 3.4.22.64-RXN, DISULISOM-RXN, NUCLEOSIDE-DEOXYRIBOSYLTRANSFERASE-RXN, NUCLEOSIDE-RIBOSYLTRANSFERASE-RXN, RXN-12949, RXN-13572; Rhea 14625, 14626, 14627, 14628, 16021, 16022; not balanced as written (EMPTY); obsolete duplicate of rxn11291, rxn14003, rxn14046, rxn14111, rxn14266, rxn14312, rxn14325, rxn14393, rxn22163
H2O + N-Acetylbialaphos <=> Acetate + Bialaphos
  N-acetylbialaphos amidohydrolase, rxn14181; KEGG R08876
O2 + 2 Nitrite => 2 H+ + 2 Nitrate
  nitrite oxidase, rxn14184; KEGG R00800
L-Phenylalanine <=> L-Homophenylalanine
  side chain-elongation, rxn14188; KEGG R08690; not balanced as written (MI:C:1/H:2)
Glycine + 5-Formyltetrahydrofolate + AH2 + tRNA containing s2U <=> H2O + Tetrahydrofolate + A + tRNA containing cnm5s2U
  tRNA uridine 5-carboxymethylaminomethyl modification, rxn14208; KEGG R08701; not balanced as written (MI:H:2/N:1/R:1)
NADPH + 2 H+ + Quinidinone <=> NADP + Quinidine
  Quinidinone:NADPH oxidoreductase, rxn14213; KEGG R08494
H2O2 + AH2 <=> 2 H2O + A
  donor:hydrogen-peroxide oxidoreductase, rxn14265; KEGG R03532; not balanced as written (MI:H:2/N:1/R:1)
(nothing) <=> (nothing)
  Nucleoside:purine(pyrimidine) D-ribosyltransferase, rxn14266; KEGG R02121, R03852, R04168, R04193, R06183; MetaCyc 3.4.22.64-RXN, DISULISOM-RXN, NUCLEOSIDE-DEOXYRIBOSYLTRANSFERASE-RXN, NUCLEOSIDE-RIBOSYLTRANSFERASE-RXN, RXN-12949, RXN-13572; Rhea 14625, 14626, 14627, 14628, 16021, 16022; not balanced as written (EMPTY); obsolete duplicate of rxn11291, rxn14003, rxn14046, rxn14111, rxn14154, rxn14312, rxn14325, rxn14393, rxn22163
D-Hexose + Phosphoramidate => NH3 + alpha-D-Hexose 1-phosphate
  phosphoramidate:hexose 1-phosphotransferase, rxn14306; KEGG R03148
H2O + N-Acetylphinothricin <=> Acetate + Phosphinothricin
  N-acetylphosphinothricin amidohydrolase, rxn14310; KEGG R08874
(nothing) <=> (nothing)
  N-(4-aminobutylidene)-[enzyme]-lysine:[eIF5A-precursor]-lysineN-4-aminobutylidenetransferase, rxn14312; KEGG R02121, R03852, R04168, R04193, R06183; MetaCyc 3.4.22.64-RXN, DISULISOM-RXN, NUCLEOSIDE-DEOXYRIBOSYLTRANSFERASE-RXN, NUCLEOSIDE-RIBOSYLTRANSFERASE-RXN, RXN-12949, RXN-13572; Rhea 14625, 14626, 14627, 14628, 16021, 16022; not balanced as written (EMPTY); obsolete duplicate of rxn11291, rxn14003, rxn14046, rxn14111, rxn14154, rxn14266, rxn14325, rxn14393, rxn22163
H2O + NADP + 3-Oxopropionyl-CoA => NADPH + 2 H+ + Malonyl-CoA
  3-oxopropionyl-CoA:NAD+ oxidoreductase, rxn14318; dG'0 -10.5 +/- 0.4 kcal/mol (eQuilibrator); KEGG R00744
NADPH + H+ + Clavulanate-9-aldehyde <=> NADP + Clavulanate
  clavulanate:NADP+ oxidoreductase, rxn14321; dG'0 -6.9 +/- 0.3 kcal/mol (eQuilibrator); KEGG R05471; Rhea 42068, 42069, 42070, 42071
(nothing) <=> (nothing)
  1,4-alpha-D-Glucan:1,6-alpha-D-glucan 6-alpha-D-glucosyltransferase, rxn14325; KEGG R02121, R03852, R04168, R04193, R06183; MetaCyc 3.4.22.64-RXN, DISULISOM-RXN, NUCLEOSIDE-DEOXYRIBOSYLTRANSFERASE-RXN, NUCLEOSIDE-RIBOSYLTRANSFERASE-RXN, RXN-12949, RXN-13572; Rhea 14625, 14626, 14627, 14628, 16021, 16022; not balanced as written (EMPTY); obsolete duplicate of rxn11291, rxn14003, rxn14046, rxn14111, rxn14154, rxn14266, rxn14312, rxn14393, rxn22163
NADPH + 2 H+ + Quinidinone <=> NADP + Quinine
  Quinidinone:NADPH oxidoreductase (epimerizing), rxn14336; KEGG R08562
H+ + Chlorophyll a <=> Mg + Pheophytins
  chlorophyll-a magnesium-lyase (pheophytin-a-forming), rxn14340; KEGG R08584; MetaCyc RXN-8378; also called chlorophyll a demetalase
H2O + N-Acetylmuramoyl-Ala <=> L-Alanine + N-Acetylmuramate
  N-Acetylmuramoyl-Ala amidohydrolase, rxn14346; dG'0 -2.1 +/- 0.6 kcal/mol (eQuilibrator); KEGG R04112
S-Adenosyl-L-methionine + e- + Methylcobalamin + N-Acetyldemethylphosphinothricin tripeptide <=> L-Methionine + Vitamin B12r + 5'-Deoxyadenosine + N-Acetylbialaphos
  methylcobalamin:N-acetyldemethylphosphinothricin-tripeptide P-methyltransferase, rxn14352; KEGG R08875; also called methylcobalamin:N-acetyldemethylphosphinothricin-tripeptideP-methyltransferase; not balanced as written (MI:R:-1|CI:-1)
NADPH + O2 + H+ + L-Cysteine + 3-Indoleacetaldoxime => 2 H2O + NADP + S-(Indolylmethylthiohydroximoyl)-L-cysteine
  indole-3-acetaldehyde-oxime,NADPH:oxidoreductase, rxn14354; KEGG R08168
S-Adenosyl-L-methionine + 2-Hydroxyethylphosphonate + e- + Methylcobalamin <=> L-Methionine + Vitamin B12r + 5'-Deoxyadenosine + 2-Hydroxypropylphosphonate
  methylcobalamin:2-hydroxyethylphosphonate C-methyltransferase, rxn14364; KEGG R08862; not balanced as written (MI:R:-1|CI:-1)
NADPH + O2 + H+ + 2-Polyprenylphenol <=> H2O + NADP + 3-Polyprenylcatechol
  2-polyprenylphenol,NADPH:oxygen oxidoreductase (6-hydroxylating), rxn14385; KEGG R08768
NADPH + H+ + dTDP-3-methyl-4-oxo-2,6-dideoxy-L-glucose <=> NADP + dTDP-beta-L-mycarose
  dTDP-L-mycarose:NADP+ 4-oxidoreductase, rxn14389; dG'0 -2.2 +/- 0.4 kcal/mol (eQuilibrator); KEGG R06436
ATP + H+ + NMP <=> ADP + NDP
  ATP:nucleoside-phosphate phosphotransferase, rxn14391; KEGG R00334
(nothing) <=> (nothing)
  alpha-D-Aldosyl-beta-D-fructoside:aldose1-beta-D-fructosyltransferase, rxn14393; KEGG R02121, R03852, R04168, R04193, R06183; MetaCyc 3.4.22.64-RXN, DISULISOM-RXN, NUCLEOSIDE-DEOXYRIBOSYLTRANSFERASE-RXN, NUCLEOSIDE-RIBOSYLTRANSFERASE-RXN, RXN-12949, RXN-13572; Rhea 14625, 14626, 14627, 14628, 16021, 16022; not balanced as written (EMPTY); obsolete duplicate of rxn11291, rxn14003, rxn14046, rxn14111, rxn14154, rxn14266, rxn14312, rxn14325, rxn22163
NADPH + 2 H+ + Cinchoninone <=> NADP + Cinchonidine
  Cinchoninone:NADPH oxidoreductase (epimerizing), rxn14398; KEGG R08561
L-Arginyl-tRNA <=> L-Arginyl-protein
  R00167, rxn15016; KEGG R00167; not balanced as written (MI:C:-19/H:-27/N:-4/O:-15/P:-2|CI:1)
H2O + D-Galacturonolactone => H+ + galacturonate
  R01984, rxn15294; dG'0 -8.0 +/- 0.6 kcal/mol (eQuilibrator); KEGG R01984
2 H+ + 8-Oxogeranial => Iridodial
  R02008, rxn15295; KEGG R02008; not balanced as written (CI:-2)
Squalene 2,3-oxide => 3beta-Hydroxysterol
  R02116, rxn15304; KEGG R02116; not balanced as written (MI:C:13/H:22)
Retinal <=> Iodopsin + hn
  R02128, rxn15305; KEGG R02128; not balanced as written (MI:O:-1/R:1)
Prostaglandin H2 + AH2 <=> PGF2a + A
  R02264, rxn15318; KEGG R02264; not balanced as written (MI:H:2/N:1/R:1)
beta-L-Rhamnose <=> L-Rhamnofuranose
  R02438, rxn15339; dG'0 1.6 +/- 0.2 kcal/mol (eQuilibrator); KEGG R02438
alpha-L-Rhamnose <=> L-Rhamnofuranose
  R02438, rxn15340; dG'0 1.6 +/- 0.2 kcal/mol (eQuilibrator); KEGG R02438
L-Cysteine => L-Serine
  R02818, rxn15366; dG'0 -39.1 +/- 1.7 kcal/mol (dGPredictor); KEGG R02818; not balanced as written (MI:O:-1/S:1)
D-Cysteine => D-Serine
  R02818, rxn15367; KEGG R02818; not balanced as written (MI:O:-1/S:1)
L-Arginine + D-Serine => Ornithine + D-Lombricine
  R02854, rxn15371; KEGG R02854; not balanced as written (MI:C:2/H:6/N:1/O:3/P:1); obsolete duplicate of rxn02047
D-Serine + D-Arginine => D-Ornithine + D-Lombricine
  R02854, rxn15372; KEGG R02854; not balanced as written (MI:C:2/H:6/N:1/O:3/P:1)
H2O + 3-Sulfinopyruvate => Pyruvate + Sulfite
  R04861, rxn15497; KEGG R04861; MetaCyc 3-SULFINYL-PYRUVATE-SPON-RXN
O2 + Indole-5,6-quinone <=> H2O + Eumelanin
  R04886, rxn15499; KEGG R04886; not balanced as written (MI:C:17/H:5/N:2/O:10/R:1|CI:-4)
6 NH3 + 1-Aminopropan-2-ol + Cobyrinate <=> 7 H2O + 2 H+ + Cobinamide
  R04975, rxn15503; KEGG R04975; not balanced as written (MI:-:1|CI:-2); obsolete duplicate of rxn03385
H+ + 4-(3-Methylbut-2-enyl)-L-tryptophan => H2O + Elymoclavine
  R05088, rxn15512; KEGG R05088
H+ + Niacin + Piperideine => CO2 + (-)-Anabasine
  R05128, rxn15519; KEGG R05128
2-Inosose => H2O + D-2,3-Diketo 4-deoxy-epi-inositol
  R05659, rxn15544; dG'0 -7.0 +/- 0.6 kcal/mol (eQuilibrator); KEGG R05659
Pyridoxol => L-Alanine + 2-Oxobutyrate + Glycolaldehyde
  R05840, rxn15553; KEGG R05840; not balanced as written (MI:C:-1/H:-5/O:-4|CI:1)
Pyridoxol => 2-Oxobutyrate + D-Alanine + Glycolaldehyde
  R05840, rxn15554; KEGG R05840; not balanced as written (MI:C:-1/H:-5/O:-4|CI:1)
7 NADPH + 15 H+ + 2 Malonyl-CoA + 5 Methylmalonyl-CoA + Ethylmalonyl-CoA => 3 H2O + 7 NADP + 8 CoA + 8 CO2 + Tylactone
  R06448, rxn15614; KEGG R06448
7 NADPH + 15 H+ + 2 Malonyl-CoA + 5 L-methylmalonyl-CoA + Ethylmalonyl-CoA => 3 H2O + 7 NADP + 8 CoA + 8 CO2 + Tylactone
  R06448, rxn15615; KEGG R06448
3 NADPH + 3 O2 + 3 H+ + 5-O-beta-D-Mycaminosyltylactone => 4 H2O + 3 NADP + 5-O-beta-D-Mycaminosyltylonolide
  R06449, rxn15616; KEGG R06449
6 NADPH + 13 H+ + Malonyl-CoA + 6 L-methylmalonyl-CoA => H2O + 6 NADP + 7 CoA + 7 CO2 + 8,8a-Deoxyoleandolide
  R06453, rxn15617; KEGG R06453
5 NADPH + 11 H+ + Malonyl-CoA + 5 Methylmalonyl-CoA => 2 H2O + 5 NADP + 6 CoA + 6 CO2 + 10-Deoxymethynolide
  R06458, rxn15618; KEGG R06458
5 NADPH + 11 H+ + Malonyl-CoA + 5 L-methylmalonyl-CoA => 2 H2O + 5 NADP + 6 CoA + 6 CO2 + 10-Deoxymethynolide
  R06458, rxn15619; KEGG R06458
5 NADPH + 12 H+ + Malonyl-CoA + 6 Methylmalonyl-CoA => 2 H2O + 5 NADP + 7 CoA + 7 CO2 + Narbonolide
  R06459, rxn15620; KEGG R06459
5 NADPH + 12 H+ + Malonyl-CoA + 6 L-methylmalonyl-CoA => 2 H2O + 5 NADP + 7 CoA + 7 CO2 + Narbonolide
  R06459, rxn15621; KEGG R06459
9 NADPH + 21 H+ + 7 Malonyl-CoA + 2-Methylbutyryl-CoA + 5 Methylmalonyl-CoA => 5 H2O + 9 NADP + 13 CoA + 12 CO2 + 6,8a-Seco-6,8a-deoxy-5-oxoavermectin ''2a'' aglycone
  R06480, rxn15622; KEGG R06480
9 NADPH + 21 H+ + 7 Malonyl-CoA + 2-Methylbutyryl-CoA + 5 L-methylmalonyl-CoA => 5 H2O + 9 NADP + 13 CoA + 12 CO2 + 6,8a-Seco-6,8a-deoxy-5-oxoavermectin ''2a'' aglycone
  R06480, rxn15623; KEGG R06480
9 NADPH + 21 H+ + 7 Malonyl-CoA + 2-Methylbutyryl-CoA + 5 Methylmalonyl-CoA => 6 H2O + 9 NADP + 13 CoA + 12 CO2 + 6,8a-Seco-6,8a-deoxy-5-oxoavermectin ''1a'' aglycone
  R06481, rxn15624; KEGG R06481
9 NADPH + 21 H+ + 7 Malonyl-CoA + 2-Methylbutyryl-CoA + 5 L-methylmalonyl-CoA => 6 H2O + 9 NADP + 13 CoA + 12 CO2 + 6,8a-Seco-6,8a-deoxy-5-oxoavermectin ''1a'' aglycone
  R06481, rxn15625; KEGG R06481
9 NADPH + 21 H+ + 7 Malonyl-CoA + Isobutyryl-CoA + 5 Methylmalonyl-CoA => 5 H2O + 9 NADP + 13 CoA + 12 CO2 + 6,8a-Seco-6,8a-deoxy-5-oxoavermectin ''2b'' aglycone
  R06482, rxn15626; KEGG R06482
9 NADPH + 21 H+ + 7 Malonyl-CoA + Isobutyryl-CoA + 5 L-methylmalonyl-CoA => 5 H2O + 9 NADP + 13 CoA + 12 CO2 + 6,8a-Seco-6,8a-deoxy-5-oxoavermectin ''2b'' aglycone
  R06482, rxn15627; KEGG R06482
9 NADPH + 21 H+ + 7 Malonyl-CoA + Isobutyryl-CoA + 5 Methylmalonyl-CoA => 6 H2O + 9 NADP + 13 CoA + 12 CO2 + 6,8a-Seco-6,8a-deoxy-5-oxoavermectin ''1b'' aglycone
  R06483, rxn15628; KEGG R06483
9 NADPH + 21 H+ + 7 Malonyl-CoA + Isobutyryl-CoA + 5 L-methylmalonyl-CoA => 6 H2O + 9 NADP + 13 CoA + 12 CO2 + 6,8a-Seco-6,8a-deoxy-5-oxoavermectin ''1b'' aglycone
  R06483, rxn15629; KEGG R06483
5,6-Indolequinone-2-carboxylic acid <=> Eumelanin
  R06612, rxn15631; KEGG R06612; not balanced as written (MI:C:16/H:4/N:2/O:9/R:1|CI:-3)
dTDP-D-olivose + 104-2 + dTDP-beta-L-rhodinose <=> 2 H+ + 2 dTDP + 124-1
  R06662, rxn15634; KEGG R06662
dTDP-D-olivose + Urdamycinone F + 2 dTDP-beta-L-rhodinose <=> 3 H+ + 3 dTDP + Urdamycin F
  R06664, rxn15635; KEGG R06664
NADPH + O2 + H+ + Feudomycin A => H2O + NADP + (13S)-13-Dihydrodaunorubicin
  R06688, rxn15636; KEGG R06688
Nicotine => (+)-Nornicotine
  R06738, rxn15637; KEGG R06738; not balanced as written (MI:C:-1/H:-2)
Anatalline => (-)-Anabasine
  R06743, rxn15638; KEGG R06743; not balanced as written (MI:C:5/H:3/N:1)
H+ + Niacin + 3,6-Dihydropyridine => CO2 + Anatabine
  R06779, rxn15639; KEGG R06779
NADPH + O2 + H+ + cis-1,2-Dihydronaphthalene-1,2-diol => H2O + NADP + 1,2-Dihydroxy-3,4-epoxy-1,2,3,4-tetrahydronaphthalene
  1,2-Dihydronaphthalene-1,2-diol, NADPH:oxygen oxidoreductase (RH-hydroxylating or -epoxidizing), rxn15649; KEGG R07016
NADPH + O2 + H+ + trans-1,2-Dihydronaphthalene-1,2-diol => H2O + NADP + 1,2-Dihydroxy-3,4-epoxy-1,2,3,4-tetrahydronaphthalene
  1,2-Dihydronaphthalene-1,2-diol, NADPH:oxygen oxidoreductase (RH-hydroxylating or -epoxidizing), rxn15650; KEGG R07016
Pyridoxal phosphate + L-Glutamate => L-Glutamine + Glyceraldehyde3-phosphate + D-Ribulose5-phosphate
  R07456, rxn15678; KEGG R07456; not balanced as written (MI:H:-8/O:-7/P:-1|CI:1)
NADPH + H+ + 5,7,22,24(28)-Ergostatetraenol => NADP + 5-Dehydroepisterol
  R07506, rxn15680; dG'0 -15.5 +/- 0.4 kcal/mol (eQuilibrator); KEGG R07506
2 H+ + gamma-Carotene <=> 1',2'-Dihydro-gamma-carotene
  R07540, rxn15687; dG'0 -1.2 +/- 0.6 kcal/mol (eQuilibrator); KEGG R07540; not balanced as written (CI:-2)
gamma-Carotene => 2 H+ + 1',2'-Dihydrochlorobactene
  R07542, rxn15688; KEGG R07542; not balanced as written (CI:2)
beta-Cryptoxanthin => 3-Hydroxyechinenone
  R07565, rxn15690; KEGG R07565; not balanced as written (MI:H:-2/O:1)
3-Hydroxyechinenone => Adonirubin
  R07567, rxn15691; KEGG R07567; not balanced as written (MI:H:-2/O:1)
2 H2O + (Z)-4-(2-Hydroxy-5-sulfonatophenyl)-2-oxo-3-butenoate => Pyruvate + 3 H+ + 5-Sulfosalicylate
  R07685, rxn15698; KEGG R07685; not balanced as written (CI:2)
3-epi-6-Deoxocathasterone => 2 H+ + 22alpha-Hydroxy-5alpha-campestan-3-one
  R07788, rxn15702; dG'0 -11.3 +/- 0.6 kcal/mol (eQuilibrator); KEGG R07788; MetaCyc RXN-11532; not balanced as written (CI:-2)
(22R,23R)-22,23-Dihydroxycampesterol => 2 H+ + (22R,23R)-22,23-Dihydroxy-campest-4-en-3-one
  R07789, rxn15703; dG'0 -11.3 +/- 0.6 kcal/mol (eQuilibrator); KEGG R07789; MetaCyc RXN-11533; not balanced as written (CI:2)
3-Dehydro-6-deoxoteasterone => 2 H+ + (22R,23R)-22,23-Dihydroxy-campest-4-en-3-one
  R07790, rxn15704; KEGG R07790; MetaCyc RXN-11534; not balanced as written (CI:-2)
2 H2O + 3,6,8-Trimethylallantoin => Glyoxalate + H+ + Methylurea + 1,3-Dimethylurea
  R07982, rxn15711; KEGG R07982
O2 + Reduced flavoprotein + Isopentenyl-ATP <=> H2O + Oxidized flavoprotein + trans-Zeatin riboside triphosphate
  R08053, rxn15712; KEGG R08053; not balanced as written (CPDFORMERROR)
O2 + Reduced flavoprotein + Isopentenyl-ADP <=> H2O + Oxidized flavoprotein + trans-Zeatin riboside diphosphate
  R08054, rxn15713; KEGG R08054; not balanced as written (CPDFORMERROR)
O2 + Isopentenyl-AMP + Reduced flavoprotein <=> H2O + Oxidized flavoprotein + trans-Zeatin riboside monophosphate
  R08055, rxn15714; KEGG R08055; not balanced as written (CPDFORMERROR)
O2 + Reduced flavoprotein + Isopentenyl adenosine <=> H2O + Oxidized flavoprotein + trans-Zeatin riboside
  R08066, rxn15715; KEGG R08066; not balanced as written (CPDFORMERROR)
O2 + N6-Dimethylallyladenine + Reduced flavoprotein <=> H2O + Zeatin + Oxidized flavoprotein
  R08068, rxn15716; KEGG R08068; not balanced as written (CPDFORMERROR)
H2O + Isopentenyl adenosine <=> N6-Dimethylallyladenine + beta-D-Ribofuranose
  R08072, rxn15717; dG'0 -3.1 +/- 0.5 kcal/mol (eQuilibrator); KEGG R08072; MetaCyc RXN-4315
H2O + trans-Zeatin riboside <=> Zeatin + beta-D-Ribofuranose
  R08073, rxn15718; dG'0 -3.1 +/- 0.5 kcal/mol (eQuilibrator); KEGG R08073; MetaCyc RXN-4318
H2O + Dihydrozeatin riboside <=> Dihydrozeatin + beta-D-Ribofuranose
  R08074, rxn15719; dG'0 -3.1 +/- 0.5 kcal/mol (eQuilibrator); KEGG R08074
H2O + cis-Zeatin riboside <=> cis-Zeatin + beta-D-Ribofuranose
  R08080, rxn15720; dG'0 -3.1 +/- 0.5 kcal/mol (eQuilibrator); KEGG R08080; MetaCyc RXN-4541
(-)-Hygrine => 1-Methylpyrrolinium
  R08428, rxn15734; KEGG R08428; not balanced as written (MI:C:3/H:6/O:1)
1-Methylpyrrolinium => Methyl ecgonine
  R08429, rxn15735; KEGG R08429; not balanced as written (MI:C:5/H:8/O:3)
4'-O-Methylnorbelladine => Lycorine
  R08438, rxn15737; KEGG R08438; not balanced as written (MI:H:-2/O:1)
H2O + N-Formyldemecolcine => Formate + Colcemid
  R08451, rxn15738; KEGG R08451; MetaCyc RXN-13557
Tryptamine => Elaeagnine
  R08483, rxn15739; KEGG R08483; not balanced as written (MI:C:2/H:2)
Corynantheal <=> 3 H+ + Cinchonidinone
  R08564, rxn15747; KEGG R08564; not balanced as written (CI:2)
Chlorophyll a <=> Chlorophyll b
  R08585, rxn15752; KEGG R08585; not balanced as written (MI:H:-3/O:1|CI:-1)
dTDP 1-ester with (6S)-5,6-dihydro-4-hydroxy-6-methyl-5-oxo-2H-pyran <=> dTDP-3,4-dioxo-2,6-dideoxy-L-glucose
  R08591, rxn15756; dG'0 0.0 +/- 0.0 kcal/mol (eQuilibrator); KEGG R08591
1,4-Dihydroxy-6-naphthoate <=> mql7
  R08596, rxn15757; KEGG R08596; not balanced as written (MI:C:10/H:17/O:-2|CI:1)
dTDP-4-oxo-2,6-dideoxy-L-mannose => 2 H+ + dTDP 1-ester with (6S)-5,6-dihydro-4-hydroxy-6-methyl-5-oxo-2H-pyran
  R08598, rxn15758; dG'0 -11.3 +/- 0.6 kcal/mol (eQuilibrator); KEGG R08598; not balanced as written (CI:-2)
L-Cysteine + IAOx N-oxide => H2O + S-(Indolylmethylthiohydroximoyl)-L-cysteine
  R08608, rxn15764; KEGG R08608
Glycerone-phosphate + L-Aspartate4-semialdehyde => 2 H2O + Phosphate + H+ + 3,4-AHBA
  R08650, rxn15774; KEGG R08650
H2O + NAD + CoA + 4-Coumaroyl-CoA <=> NADH + Acetyl-CoA + H+ + 4-Hydroxybenzoyl-CoA
  R08767, rxn15780; dG'0 -0.6 +/- 0.6 kcal/mol (eQuilibrator); KEGG R08767; MetaCyc RXN3O-1120
O2 + 4-Hydroxy-3-polyprenylbenzoate <=> 3-Polyprenyl-4,5-dihydroxybenzoate
  R08770, rxn15781; KEGG R08770; not balanced as written (MI:O:-1)
1,8-Cineol <=> 6-endo-Hydroxycineole
  R08784, rxn15787; KEGG R08784; not balanced as written (MI:O:1)
Iridotrial => 7-Deoxyloganate
  R08786, rxn15788; KEGG R08786; not balanced as written (MI:C:6/H:9/O:6|CI:-1)
H2O + H+ + Malonyl-CoA + 4-Coumaroyl-CoA + Hexanoyl-CoA <=> 3 CoA + 2 CO2 + 1-(4-Hydroxyphenyl)-1-decene-3,5-dione
  R08796, rxn15792; KEGG R08796
H2O + H+ + Malonyl-CoA + Feruloyl-CoA + Hexanoyl-CoA <=> 3 CoA + 2 CO2 + 1-Dehydro-[6]-gingerdione
  R08797, rxn15793; KEGG R08797
4 H+ + 1-(4-Hydroxyphenyl)-1-decene-3,5-dione <=> 5-Hydroxy-1-(4-hydroxyphenyl)-3-decanone
  R08798, rxn15794; KEGG R08798; not balanced as written (CI:-4)
4 H+ + 1-(3,4-Dihydroxyphenyl)-1-decene-3,5-dione <=> 1-(3,4-Dihydroxyphenyl)-5-hydroxy-3-decanone
  R08799, rxn15795; KEGG R08799; not balanced as written (CI:-4)
4 H+ + 1-Dehydro-[6]-gingerdione <=> [6]-Gingerol
  R08800, rxn15796; KEGG R08800; not balanced as written (CI:-4)
1-(4-Hydroxyphenyl)-1-decene-3,5-dione => 1-(3,4-Dihydroxyphenyl)-1-decene-3,5-dione
  R08801, rxn15797; KEGG R08801; not balanced as written (MI:O:1)
5-Hydroxy-1-(4-hydroxyphenyl)-3-decanone => 1-(3,4-Dihydroxyphenyl)-5-hydroxy-3-decanone
  R08802, rxn15798; KEGG R08802; not balanced as written (MI:O:1)
Bisdemethoxycurcumin => Demethoxycurcumin
  R08811, rxn15799; KEGG R08811; not balanced as written (MI:C:1/H:2/O:1)
Demethoxycurcumin => Curcumin
  R08812, rxn15800; KEGG R08812; not balanced as written (MI:C:1/H:2/O:1)
H+ + Betalamic acid + cyclo-Dopa-glucuronylglucoside <=> H2O + Amaranthin
  R08818, rxn15801; KEGG R08818; MetaCyc RXN-8485
H+ + Betalamic acid + cyclo-Dopa 5-O-glucoside <=> H2O + Betanin
  R08820, rxn15804; KEGG R08820; MetaCyc RXN-8482
H+ + Leucodopachrome + Betalamic acid <=> H2O + Betanidin
  R08821, rxn15805; KEGG R08821; MetaCyc RXN-8478
L-Tyrosine + Betalamic acid <=> H2O + Portulacaxanthin II
  R08825, rxn15808; KEGG R08825; MetaCyc RXN-8487
L-Dopa + Betalamic acid <=> H2O + Dopaxanthin
  R08827, rxn15809; KEGG R08827; MetaCyc RXN-8491
Dopaxanthin quinone => Betanidin
  R08829, rxn15810; KEGG R08829; MetaCyc RXN-8490
3-Methoxytyramine + Betalamic acid <=> H2O + 3-Methoxytyramine-betaxanthin
  R08831, rxn15811; KEGG R08831; MetaCyc RXN-8567
Dopamine quinone => H+ + 5,6-Indolinediol
  R08833, rxn15812; KEGG R08833; MetaCyc RXN-8624
H+ + Betalamic acid + 5,6-Indolinediol <=> H2O + 2-Descarboxy-betanidin
  R08834, rxn15813; KEGG R08834; MetaCyc RXN-8625
Dopamine + Betalamic acid <=> H2O + Miraxanthin-V
  R08835, rxn15814; KEGG R08835; MetaCyc RXN-8486
4-(L-Alanin-3-yl)-2-hydroxy-cis,cis-muconate 6-semialdehyde => H2O + Betalamic acid
  R08837, rxn15815; KEGG R08837; MetaCyc RXN-8461
7-Oxateasterone <=> 7-Oxatyphasterol
  R08842, rxn15816; dG'0 0.0 +/- 0.0 kcal/mol (eQuilibrator); KEGG R08842; MetaCyc RXN-11539
1-Guanidino-1-deoxy-scyllo-inositol => 2 H+ + 1D-1-Guanidino-1-deoxy-3-dehydro-scyllo-inositol
  R08843, rxn15817; dG'0 -11.3 +/- 0.6 kcal/mol (eQuilibrator); KEGG R08843; MetaCyc RXN-11097; also called 1-guanidino-1-deoxy-scyllo-inositol dehydrogenase; not balanced as written (CI:2)
Dihydrocaffeic acid => 3-(3,4-Dihydroxyphenyl)lactate
  R08847, rxn15818; KEGG R08847; not balanced as written (MI:O:1)
L-Cysteine + Dopaquinone <=> Cysteinyldopa
  R08848, rxn15819; KEGG R08848; MetaCyc RXN-14185
Cysteinyldopa <=> Phaeomelanin
  R08849, rxn15820; KEGG R08849; not balanced as written (CPDFORMERROR)
NADPH + H+ + Phosphonoacetaldehyde <=> NADP + 2-Hydroxyethylphosphonate
  R08861, rxn15826; dG'0 -7.3 +/- 0.5 kcal/mol (eQuilibrator); KEGG R08861
2-Hydroxyethylphosphonate <=> Hydroxymethylphosphonate
  R08864, rxn15828; KEGG R08864; not balanced as written (MI:C:-1/H:-2)
Hydroxymethylphosphonate => 3 H+ + Formylphosphonate
  R08865, rxn15829; dG'0 -19.0 +/- 1.3 kcal/mol (Group contribution); KEGG R08865; not balanced as written (CI:2)
Formylphosphonate => Foscarnet
  R08866, rxn15830; dG'0 -52.7 +/- 1.3 kcal/mol (Group contribution); KEGG R08866; not balanced as written (MI:H:-1/O:1|CI:-1)
H2O + N-Acetylphinothricin <=> Acetate + L-2-Amino-4-(hydroxymethylphosphinyl)butanoate
  N-acetylphosphinothricin amidohydrolase, rxn15831; KEGG R08874
Demethylphosphinothricin => 4-(Hydroxyphosphinyl)-2-oxobutyric acid
  R08877, rxn15832; KEGG R08877; not balanced as written (MI:H:4/N:1/O:-1|CI:1)
2-Oxo-4-phosphonobutanoate => 3-Phosphonopyruvate
  R08881, rxn15836; KEGG R08881; not balanced as written (MI:C:1/H:2)
FR 900098 => 2-Oxo-4-phosphonobutanoate
  R08882, rxn15837; KEGG R08882; not balanced as written (MI:C:1/H:6/N:1/O:-1|CI:1)
Rhizocticin B => Phosphonoacetaldehyde
  R08883, rxn15838; KEGG R08883; not balanced as written (MI:C:14/H:27/N:6/O:3|CI:1)
Rhizocticin A => Phosphonoacetaldehyde
  R08884, rxn15839; KEGG R08884; not balanced as written (MI:C:9/H:18/N:5/O:2|CI:1)
Rhizocticin C => Phosphonoacetaldehyde
  R08885, rxn15840; KEGG R08885; not balanced as written (MI:C:15/H:29/N:6/O:3|CI:1)
Rhizocticin D => Phosphonoacetaldehyde
  R08886, rxn15841; KEGG R08886; not balanced as written (MI:C:15/H:29/N:6/O:3|CI:1)
3-Phosphoglycerate + Phosphonoformyl-CMP <=> Phosphate + CMP + H+ + Carboxyphosphonoenolpyruvate
  R08887, rxn15842; KEGG R08887
4-(Hydroxyphosphinyl)-2-oxobutyric acid => 2-Phosphinomethylmalate
  R08888, rxn15843; KEGG R08888; not balanced as written (MI:C:-1/H:-1/O:-2|CI:1)
dTDP-3-oxo-2,6-dideoxy-D-glucose => 2 H+ + dTDP 1-ester with (6R)-5,6-dihydro-4-hydroxy-6-methyl-5-oxo-2H-pyran
  R08927, rxn15868; dG'0 -11.3 +/- 0.6 kcal/mol (eQuilibrator); KEGG R08927; not balanced as written (CI:-2)
dTDP-2,6-dideoxy-D-kanosamine => dTDP-3-oxo-2,6-dideoxy-D-glucose
  R08928, rxn15869; KEGG R08928; not balanced as written (MI:H:4/N:1/O:-1|CI:1)
dTDP-D-angolosamine => dTDP-2,6-dideoxy-D-kanosamine
  R08929, rxn15870; KEGG R08929; not balanced as written (MI:C:2/H:4)
dTDP-4-oxo-2,3,6-trideoxy-D-glucose => dTDP-4-oxo-2,6-dideoxy-alpha-D-glucose
  R08930, rxn15871; KEGG R08930; MetaCyc RXN-12406; also called TDP-4-keto-2,6-dideoxy-D-glucose 3,4-dehydratase; TDP-4-oxo-2,6-dideoxy-D-glucose 3,4-dehydratase; dTDP-4-oxo-2,6-dideoxy-D-glucose 3,4-dehydratase; not balanced as written (MI:O:-1)
Aldosterone <=> Aldosterone hemiacetal
  R08953, rxn15879; KEGG R08953
beta-Carotene => Strigolactone ABC-rings
  R08988, rxn15892; KEGG R08988; not balanced as written (MI:C:-26/H:-38/O:3)
Strigolactone ABC-rings => 5-Deoxystrigol
  R08989, rxn15893; KEGG R08989; not balanced as written (MI:C:5/H:4/O:2)
21-Hydroxy-5beta-pregnane-3,11,20-trione => 2 H+ + 11-Dehydrocorticosterone
  R08994, rxn15895; KEGG R08994; not balanced as written (CI:-2)